Cooperative Ammonia Formation Catalyzed by Molybdenum and Samarium Complexes
PMC12322630
